pyruvate fermentation to acetate VI

Organisms with evidence: Fasciola hepatica, Clostridium kluyveri, Acetobacter aceti, Trypanosoma brucei, Sulfurisphaera tokodaii str. 7, Methanothermobacter thermautotrophicus str. Delta H, Thermotoga maritima, Trichomonas vaginalis, Clostridium acetobutylicum, Hydrogenobacter thermophilus, Pyrococcus furiosus, Methanococcus maripaludis, Chlamydomonas reinhardtii, Homo sapiens, Escherichia coli str. K-12 substr. MG1655, Advenella mimigardefordensis DPN7, Mycobacterium tuberculosis H37Rv
Source: MetaCyc
The source copy stores no step order; order and directions below are inferred from shared metabolites.

Identifier: PWY-5538
Synonyms: acetate fermentation; pyruvic acid fermentation to acetic acid VI; acetic acid fermentation
Pathway class: Pyruvate Fermentation to Acetate
Expected taxonomic range: Fungi; Parabasalia
Key reactions: pyruvate synthase; succinyl-CoA synthetase

Steps:
1. succinyl-CoA + acetate <=> succinate + acetyl-CoA (EC 2.8.3.18; RXN-8807)
   enzyme: acetyl:succinate CoA-transferase, gene not recorded
   enzyme: succinyl-CoA:acetate CoA-transferase [Fasciola hepatica], encoded by ASCT (C6EUD4); located in mitochondrion
   enzyme: succinyl-CoA:CoA transferase [Clostridium kluyveri], encoded by cat1 (CKL_3016)
   enzyme: succinyl-CoA:acetate CoA-transferase [Acetobacter aceti], encoded by aarC (B3EY95)
   enzyme: acetyl:succinate CoA-transferase [Trypanosoma brucei], encoded by ASCT; located in mitochondrial lumen
2. acetyl-CoA + CO2 + 2 reduced ferredoxin [iron-sulfur] cluster + H+ <=> pyruvate + coenzyme A + 2 oxidized ferredoxin [iron-sulfur] cluster (EC 1.2.7.1; PYRUFLAVREDUCT-RXN)
   enzyme: pyruvate:ferredoxin oxidoreductase [Sulfolobus tokodaii], encoded by ST2300 (P72578); cofactors: a [4Fe-4S] iron-sulfur cluster, thiamine diphosphate, Mg2+
   enzyme: pyruvate synthase [Methanothermobacter thermautotrophicus], encoded by porA (MTH_1739) + porB (MTH_1738) + porC (MTH_1740) + porD (MTH_1740.1); cofactors: a [4Fe-4S] iron-sulfur cluster
   enzyme: pyruvate:ferredoxin oxidoreductase, gene not recorded; cofactors: thiamine diphosphate
   enzyme: pyruvate synthase, gene not recorded
   enzyme: pyruvate:ferredoxin oxidoreductase, gene not recorded (protein α subunit + β subunit); cofactors: a [4Fe-4S] iron-sulfur cluster, thiamine diphosphate; inhibited by coenzyme A (competitive)
   enzyme: pyruvate-ferredoxin oxidoreductase, gene not recorded
   enzyme: pyruvate:ferredoxin oxidoreductase [Thermotoga maritima], encoded by porA (TM_0017) + porB (TM_0018) + porC (TM_0015) + porD (TM_0016); cofactors: a [2Fe-2S] iron-sulfur cluster, a [4Fe-4S] iron-sulfur cluster, thiamine diphosphate; inhibited by nitrite
   enzyme: pyruvate:ferredoxin oxidoreductase [Trichomonas vaginalis], encoded by pfoA (Q27088); cofactors: a [4Fe-4S] iron-sulfur cluster, thiamine diphosphate; inhibited by acetyl-CoA (competitive)
   enzyme: pyruvate synthase [Clostridium acetobutylicum], encoded by pfoA (Q97GY6); cofactors: thiamine diphosphate; inhibited by coenzyme A
   enzyme: pyruvate-ferredoxin oxidoreductase, gene not recorded (protein pyruvate-ferredoxin oxidoreductase subunit); cofactors: thiamine, an iron-sulfur cluster
   enzyme: pyruvate:ferredoxin oxidoreductase [Hydrogenobacter thermophilus], encoded by porA (Q9LBF9) + porB (Q9LBF8) + porG (Q9LBF7) + porD (Q9LBG0)
   enzyme: pyruvate ferredoxin oxidoreductase, gene not recorded (protein pyruvate ferredoxin oxidoreductase α subunit + pyruvate ferredoxin oxidoreductase β subunit + pyruvate ferredoxin oxidoreductase δ subunit + pyruvate ferredoxin oxidoreductase γ subunit)
   enzyme: pyruvate:ferredoxin oxidoreductase, gene not recorded
   enzyme: pyruvate synthase [Pyrococcus furiosus], encoded by porG, porD, porB, porA
   enzyme: pyruvate synthase [Hydrogenobacter thermophilus], encoded by porE
   enzyme: pyruvate synthase [Methanococcus maripaludis], encoded by porD, porC, porB, porA
   enzyme: pyruvate synthase [Chlamydomonas reinhardtii], encoded by PFR1
3. succinyl-CoA + ADP + phosphate <=> succinate + coenzyme A + ATP (EC 6.2.1.5; SUCCCOASYN-RXN)
   enzyme: succinyl-CoA synthetase [Trypanosoma brucei], encoded by Tb927.3.2230 (Q582T6) + Tb10.6k15.3250 (Q38AM2)
   enzyme: succinyl-CoA ligase [Homo sapiens], encoded by SUCLA2 (Q9P2R7) + SUCLG1 (P53597)
   enzyme: succinate-CoA ligase, gene not recorded
   enzyme: succinyl-CoA synthetase, gene not recorded
   enzyme: succinyl-CoA synthetase [Trichomonas vaginalis], encoded by α-SCS2 (P53400) + β-SCS (Q03184); cofactors: Mg2+
   enzyme: succinyl-CoA synthetase [Escherichia coli], encoded by sucD (b0729) + sucC (b0728); cofactors: Mg2+; activated by ADP; located in cytosol
   enzyme: succinyl-CoA synthetase, gene not recorded; cofactors: Mg2+
   enzyme: succinyl-CoA synthetase (ADP-forming) [Advenella mimigardefordensis DPN7], encoded by sucD (B3TZD9) + sucC (B3TZD8); cofactors: Mn2+
   enzyme: Succinyl-CoA ligase [Mycobacterium tuberculosis], encoded by sucD (Rv0952) + sucC (Rv0951)

Genes (20): ASCT, cat1, aarC, ST2300, porA, porB, porC, porD, pfoA, porG, porE, PFR1, Tb927.3.2230, Tb10.6k15.3250, SUCLA2, SUCLG1, α-SCS2, β-SCS, sucD, sucC
